mngR
Escherichia coli K-12 MG1655, RegulonDB 14.5

Location: 765153-765875, reverse strand
Promoter sequences: the transcription start is the capital letter

Genes in order:
1. mngR (b0730): DNA-binding transcriptional repressor MngR

Transcription units:
- mngR, from promoter mngRp (sigma70), start -51 from mngR, sequence cattatgtgatcaatttcacttgattgaaattatttgtattgtatttgtattatttacagGatgaatttatcgggcataat; repressed by MngR; ends at a mapped terminator. Unrated evidence, PMID 7805834.
